desampylase
KEGG ortholog K20110
Symbol: JAMM1
EC: 3.4.19.15

Functional classification:
  KEGG Orthology (KO) > Brite Hierarchies > Protein families: metabolism > Peptidases and inhibitors
  Enzymes > 3. Hydrolases > 3.4  Acting on peptide bonds (peptidases) > 3.4.19  Omega peptidases > 3.4.19.15  desampylase
  Peptidases and inhibitors > Metallo peptidases > Family M67

Cross-references:
  COG: COG1310

References:
  Hepowit NL et al. Archaeal JAB1/MPN/MOV34 metalloenzyme (HvJAMM1) cleaves ubiquitin-like small archaeal modifier proteins (SAMPs) from protein-conjugates. Mol Microbiol 86:971-87 (2012) PMID:22970855
